Can respiratory syncytial virus (RSV)-dependent necroptosis be targeted for therapeutic benefit? Simpson and colleagues demonstrate that RSV infection readily induces necroptosis in RSV-infected airway epithelial cells
A Not-So-Good Way to Die? Respiratory Syncytial Virus–induced Necroptotic Cell Death Promotes Inflammation and Type 2–mediated Pathology. James A. Harker, et al. Am J Respir Crit Care Med. 2020 Jun 1;201(11):1321-1323. PMC7258638, Figure 1

Can respiratory syncytial virus (RSV)-dependent necroptosis be targeted for therapeutic benefit? Simpson and colleagues demonstrate that RSV infection readily induces necroptosis in RSV-infected airway epithelial cells. The subsequent release of HMGB1 into the extracellular space results in the recruitment of proinflammatory and type 2–skewed immune responses, exacerbated disease, and an ensuing heightened susceptibility to asthma. This newly described pathway could potentially be targeted at multiple levels for therapeutic intervention during RSV bronchiolitis, as depicted by the red inhibitory arrows. GATA3 = GATA3 binding protein; HMGB1 = high mobility group box 1; IFNaR = IFN-α receptor; ILC2 = group 2 innate lymphoid cell; MLKL = mixed lineage kinase domain-like pseudokinase; Nec1s = 7-Cl-O-Necrostatin 1; NS1 = nonstructural protein 1; NS2 = nonstructural protein 2; NSA = necrosulfonamide; P = phosphorylated; RAGE = receptor for advance glycation end products; RIPK1 = receptor-interacting serine/threonine-protein kinase 1; RIPK3 = receptor-interacting serine/threonine-protein kinase 3; TLR4 = Toll-like receptor 4; TNFR = tumor necrosis factor receptor; TSLP = thymic stromal lymphopoietin.

Candidate Homo sapiens genes, from OCR of the figure and alias matching: LZTR1, RIPK1, MLKL, RIPK3, IL25, TSLP, NACA2, IL33, HMGB1, GATA3, TLR4
